AMP biosynthesis via salvage pathway in Brucella canis (strain ATCC 23365 / NCTC 10854 / RM-666)

Class: Purine metabolism

Sub-pathway: AMP from ADP
Step 1 of 1: Adenylate kinase, gene adk (BCAN_A1235), UniProt A9M5M9, EC 2.7.4.3
  AMP + ATP = 2 ADP [RHEA:12973]
  Location: Cytoplasm
  Function: Catalyzes the reversible transfer of the terminal phosphate group between ATP and AMP. Plays an important role in cellular energy homeostasis and in adenine nucleotide metabolism.
  Evidence for the pathway: by sequence model

Sub-pathway: AMP from adenine
Step 1 of 1: Adenine phosphoribosyltransferase, gene apt (BCAN_A1577), UniProt A9M6K5, EC 2.4.2.7
  AMP + diphosphate = 5-phospho-alpha-D-ribose 1-diphosphate + adenine [RHEA:16609]
  Location: Cytoplasm
  Function: Catalyzes a salvage reaction resulting in the formation of AMP, that is energically less costly than de novo synthesis.
  Evidence for the pathway: by sequence model
